Reaction: UDP (MNXM1102128) + Dehydroepiandrosterone 3beta-D-glucoside (MNXM167616) = UDP-alpha-D-glucose (MNXM1364019) + 3beta-hydroxyandrost-5-en-17-one (MNXM731293)
Not balanced or not checked.
Compounds:
- UDP (MNXM1102128; chebi:58223), C9H11N2O12P2, charge -3, SMILES O=C1C=CN([C@@H]2O[C@H](COP(=O)([O-])OP(=O)([O-])[O-])[C@@H](O)[C@H]2O)C(=O)N1
- Dehydroepiandrosterone 3beta-D-glucoside (MNXM167616; sabiorkM:25251)
- UDP-alpha-D-glucose (MNXM1364019; chebi:58885), C15H22N2O17P2, charge -2, SMILES O=C1C=CN([C@@H]2O[C@H](COP(=O)([O-])OP(=O)([O-])O[C@H]3O[C@H](CO)[C@@H](O)[C@H](O)[C@H]3O)[C@@H](O)[C@H]2O)C(=O)N1
- 3beta-hydroxyandrost-5-en-17-one (MNXM731293; chebi:28689), C19H28O2, charge 0, SMILES C[C@]12CC[C@H](O)CC1=CC[C@@H]1[C@@H]2CC[C@]2(C)C(=O)CC[C@@H]12

The same reaction in each source database:
- SABIO-RK: UDPglucose + 3beta-Hydroxyandrost-5-en-17-one = UDP + Dehydroepiandrosterone 3beta-D-glucoside

Names: sterol 3beta-glucosyltransferase
EC numbers: 2.4.1.173 (sterol 3beta-glucosyltransferase)
Source identifiers: SABIO-RK 10333
MetaNetX MNXR144307
